Atp1a3
Organism: Mus musculus
Protein name: Sodium/potassium-transporting ATPase subunit alpha-3

Ligands in cell-cell communication lists:
1. Agrn (Agrin): listed by Baccin 2020, Cain 2020, CellTalkDB, ConnectomeDB2025, LIANA mouse consensus, Skelly 2018; inferred from the human pair; membrane ligand; curators' verdict: not expressed; PMID 16630822
2. M0QWP1: listed by OmniPath ligrecextra; PMID 16630822